# 3-(hydroxyamino)phenol mutase
EC 5.4.4.3
Class: Isomerases > Intramolecular transferases > Transferring hydroxy groups
Systematic name: 3-(hydroxyamino)phenol hydroxymutase
Also called: 3-hydroxylaminophenol mutase; 3HAP mutase

## Reaction
- 3-hydroxyaminophenol = aminohydroquinone

## Reactions in KEGG
- 3-Hydroxyaminophenol <=> 4-Aminocatechol (R09284)
- 3-Hydroxyaminophenol <=> Aminohydroquinone (R06988)

## Substrates
- 3-hydroxyaminophenol

## Products
- aminohydroquinone

## Pathways
- Aminobenzoate degradation (map00627)
- Microbial metabolism in diverse environments (map01120)

## Orthologs
- 3-(hydroxyamino)phenol mutase (glnA, K20712)

## History
- EC 5.4.4.3 created 2003

## References
- Schenzle A et al. 3-Hydroxylaminophenol mutase from Ralstonia eutropha JMP134 catalyzes a Bamberger rearrangement. J Bacteriol 181:1444-50 (1999) PMID:10049374
